A human signalling or metabolic network element (an asterisk marks a variant)

Definition
CDK5RAP2 == gamma-TuRC+TPX2 == ch-TOG == microtubule

Steps
Step 1: CDK5RAP2 forms a complex with gamma-TuRC+TPX2 ((TUBGCP2+TUBGCP3+TUBGCP4+TUBGCP5+TUBGCP6+MZT2A+MZT2B+NEDD1)+TPX2).
Step 2: gamma-TuRC+TPX2 forms a complex with ch-TOG (CKAP5).
Step 3: ch-TOG forms a complex with microtubule ((TUBA1A, TUBA1B, TUBA1C, TUBA3C, TUBA3D, TUBA3E, TUBA4A, TUBA8)+(TUBB, TUBB1, TUBB2A, TUBB2B, TUBB3, TUBB4A, TUBB4B, TUBB6, TUBB8)).

Genes
  CDK5RAP2; CDK5 regulatory subunit associated protein 2 (GeneID 55755)
  TUBGCP2; tubulin gamma complex associated protein 2 (GeneID 10844)
  TUBGCP3; tubulin gamma complex associated protein 3 (GeneID 10426)
  TUBGCP4; tubulin gamma complex associated protein 4 (GeneID 27229)
  TUBGCP5; tubulin gamma complex associated protein 5 (GeneID 114791)
  TUBGCP6; tubulin gamma complex associated protein 6 (GeneID 85378)
  MZT2A; mitotic spindle organizing protein 2A (GeneID 653784)
  MZT2B; mitotic spindle organizing protein 2B (GeneID 80097)
  NEDD1; NEDD1 gamma-tubulin ring complex targeting factor (GeneID 121441)
  TPX2; TPX2 microtubule nucleation factor (GeneID 22974)
  CKAP5; cytoskeleton associated protein 5 (GeneID 9793)
  TUBA1A; tubulin alpha 1a (GeneID 7846)
  TUBA1B; tubulin alpha 1b (GeneID 10376)
  TUBA1C; tubulin alpha 1c (GeneID 84790)
  TUBA3C; tubulin alpha 3c (GeneID 7278)
  TUBA3D; tubulin alpha 3d (GeneID 113457)
  TUBA3E; tubulin alpha 3e (GeneID 112714)
  TUBA4A; tubulin alpha 4a (GeneID 7277)
  TUBA8; tubulin alpha 8 (GeneID 51807)
  TUBB; tubulin beta class I (GeneID 203068)
  TUBB1; tubulin beta 1 class VI (GeneID 81027)
  TUBB2A; tubulin beta 2A class IIa (GeneID 7280)
  TUBB2B; tubulin beta 2B class IIb (GeneID 347733)
  TUBB3; tubulin beta 3 class III (GeneID 10381)
  TUBB4A; tubulin beta 4A class IVa (GeneID 10382)
  TUBB4B; tubulin beta 4B class IVb (GeneID 10383)
  TUBB6; tubulin beta 6 class V (GeneID 84617)
  TUBB8; tubulin beta 8 class VIII (GeneID 347688)

Name of this network: Microtubule nucleation
KEGG network element N01544, Homo sapiens
Type: Reference

Network maps
  Regulation of kinetochore-microtubule interactions (nt06515)

References
  Liu P et al. Microtubule nucleation: The waltz between gamma-tubulin ring complex and associated proteins. Curr Opin Cell Biol 68:124-131 (2021) PMID:33190097
  Nakamura A et al. An alternative splice isoform of mouse CDK5RAP2 induced cytoplasmic microtubule nucleation. IBRO Neurosci Rep 13:264-273 (2022) PMID:36164503
  Thawani A and Petry S. Molecular insight into how gamma-TuRC makes microtubules. J Cell Sci 134:jcs245464 (2021) PMID:34297125
